RCN2
Organism: Homo sapiens
Identifier: Q14257
Protein name: Reticulocalbin-2

Regulation collected from pathway and interaction resources:
1. MAP3K1 (Mitogen-activated protein kinase kinase kinase 1) acts on RCN2 [PhosphoPoint, SPIKE; PMID 14743216, 17145710]
2. RIPK1 (Receptor-interacting serine/threonine-protein kinase 1) acts on RCN2 [PhosphoPoint, SPIKE; PMID 14743216, 17145710]
3. AR (Androgen receptor) regulates transcription of RCN2 [HTRIdb; PMID 20610535]
4. Binding partners, no direction known: BAG6 [HPRD, SPIKE; PMID 16169070, 16713569]; CFTR [HINT, SPIKE; PMID 17110338, 26618866, 29924966, 17145710]; GABARAP [SPIKE; PMID 20562859]; GABARAPL1 [HINT, HuRI, IntAct, SPIKE; PMID 20562859, 32296183]; GABARAPL2 [HINT, HuRI, IntAct, Lit-BM-17, SPIKE; PMID 20562859, 21900206, 32296183]; TRAF6 [HINT, SPIKE; PMID 14743216, 17353931, 17145710]

Intercellular roles and location: extracellular, intracellular